# RNF111
Type: protein
Organism: Homo sapiens
Identifier: Q6ZNA4
Protein name: E3 ubiquitin-protein ligase Arkadia

Curated causal relations that act on it:
- AXIN1 (Axin-1) up-regulates RNF111 by binding.
  Evidence (PMID 16601693; Homo sapiens): Here, we show that axin activates tgf-beta signaling by forming a multimeric complex consisting of smad7 and ubiquitin e3 ligase arkadia. Axin is a scaffold protein in tgf-beta signaling that promotes degradation of smad7 by arkadia.
  Evidence (PMID 14657019; Homo sapiens): Here, we show that axin activates tgf-beta signaling by forming a multimeric complex consisting of smad7 and ubiquitin e3 ligase arkadia. Axin is a scaffold protein in tgf-beta signaling that promotes degradation of smad7 by arkadia.
- Ub:E2 (complex: E2 conjugating enzyme, Ubiquitin) up-regulates the activity of RNF111 by ubiquitination.
  Evidence (PMID 34199813; Homo sapiens): The ubiquitination process is mediated sequentially by three classes of enzymes consisting of a Ub-activating enzyme E1, a Ub-conjugating enzyme E2, and a Ub ligase E3. Ub is first activated by E1 in an adenosine 5′-triphosphate (ATP)-dependent manner t
- TGFB1 (Transforming growth factor beta-1 proprotein) represses the expression of RNF111 by transcriptional regulation (indirect).
  Evidence (PMID 14657019; Homo sapiens): Expression of arkadia is down-regulated by tgf-beta.